Possible Homo sapiens genes, matched automatically to the figure's text: MAVS, IRF3, IRF7, TLR9, NLRP3, CGAS

Caption: Antiviral pathways can be stimulated by both RNA and dsDNA from receptor-mediated fusion events or endocytosis. These foreign nucleic acids interact with pattern recognition receptors, such as RIG-I like receptors (RLRs), or with cGAS (cyclic GMP-AMP synthase) which initiates the STING (Stimulator of Interferon Genes) antiviral response pathway. mtDNA acts as a ligand for many immune receptors so is capable of activating both cGAS and RLRs as well as the NLRP3 (nod-like receptor family pyrin domain containing 3) inflammasome for the up-regulation of cytokine release and a pro-inflammatory response.
Paper: Impact of pharmacological agents on mitochondrial function: a growing opportunity?. Megan L. Stoker, et al. Biochem Soc Trans. 2019 Dec 20;47(6):1757-1772. PMC6925523, Figure 3
Pathway figure: Cellular signalling pathways in response to pathogenic viral infection or mtDNA release
